A lipid-related gene of Homo sapiens (LIPID MAPS Proteome Database).

Summary: The protein encoded by this gene resides in the endoplasmic reticulum, and is involved in the maturation and transport of lipoprotein lipase through the secretory pathway. Mutations in this gene are associated with combined lipase deficiency. Alternatively spliced transcript variants have been found for this gene. [provided by RefSeq, May 2010]
GO process: ER to Golgi vesicle-mediated transport (IEA); chylomicron remnant clearance (IEA); positive regulation of lipoprotein lipase activity (IEA); protein glycosylation in Golgi (IEA); protein maturation (IEA); protein secretion (IEA); regulation of cholesterol metabolic process (IEA); regulation of triglyceride metabolic process (IEA)
GO component: endoplasmic reticulum membrane (IEA)
Domains: Lipase maturation factor

Together, these records describe LMF1, lipase maturation factor 1 (Homo sapiens).